# DNA ligase 3
KEGG ortholog K10776
Symbol: LIG3
EC: 6.5.1.1

Reactions catalysed
- ATP + DNA(n) + 5'-Phospho-DNA(m) <=> AMP + Diphosphate + DNA(n+m) (R00381)

Pathways
- Base excision repair (map03410)

Diseases
- Mitochondrial DNA depletion syndrome (H00469)
- Mitochondrial neurogastrointestinal encephalomyopathy (H01390)

Functional classification
- KEGG Orthology (KO) > Brite Hierarchies > Protein families: genetic information processing > DNA repair and recombination proteins
- Enzymes > 6. Ligases > 6.5  Forming phosphoric-ester bonds > 6.5.1  Ligases that form phosphoric-ester bonds (only sub-subclass identified to date) > 6.5.1.1  DNA ligase (ATP)
- DNA repair and recombination proteins > Eukaryotic type > SSBR (single strand breaks repair) > BER (base exicision repair) > Short Patch-BER factors

Genes in model organisms
- Homo sapiens (human): LIG3
- Mus musculus (house mouse): Lig3
- Drosophila melanogaster (fruit fly): DNAlig3
- Rattus norvegicus (rat): Lig3
- Danio rerio (zebrafish): lig3

Cross-references
- GO: 0003910

References
- Simsek D et al. DNA ligase III promotes alternative nonhomologous end-joining during chromosomal translocation formation. PLoS Genet 7:e1002080 (2011) doi:10.1371/journal.pgen.1002080
